Reaction: 16alpha-hydroxyprogesterone hydro-lyase
KEGG reaction R04166

Equation:
16alpha-Hydroxyprogesterone <=> 16-Dehydroprogesterone + H2O

Compounds:
  H2O (C00001, H2O)
  16-Dehydroprogesterone (C03207, C21H28O2)
  16alpha-Hydroxyprogesterone (C03748, C21H30O3)

Substrate-product pairs:
  16-Dehydroprogesterone / 16alpha-Hydroxyprogesterone (RC01093)

Enzymes:
  16alpha-hydroxyprogesterone dehydratase (EC 4.2.1.98)

Cross-references:
  RHEA: 12587
